Organism: Stenotrophomonas maltophilia (strain R551-3)

Sub-pathway: dUMP from dCTP (dUTP route)
Step 1 of 2: dCTP deaminase, gene dcd (Smal_2869), UniProt B4SQX4, EC 3.5.4.13
  dCTP + H2O + H(+) = dUTP + NH4(+) [RHEA:22680]
  Function: Catalyzes the deamination of dCTP to dUTP.
  Evidence for the pathway: by sequence model

Pathway: dUMP biosynthesis (pyrimidine metabolism) in Stenotrophomonas maltophilia (strain R551-3).
